Pathway figure: Exogenous spraying of nanomaterials induced key defense mechanisms of Pistia stratiotes in response to nanoplastic (NP) stress
Paper: Ultrastructural and Proteomic Analyses Revealed the Mechanism by Which Foliar Spraying of Se Nanoparticles Alleviated the Toxicity of Microplastics in Pistia stratiotes L. Sixi Zhu, et al. Toxics. 2025 Nov;13(11). PMC12656514, F7

Caption: Exogenous spraying of nanomaterials induced key defense mechanisms of Pistia stratiotes in response to nanoplastic (NP) stress. (A) Schematic representation of the glycolysis pathway. (B) Differentially expressed proteins (DEPs) involved in the tricarboxylic acid (TCA) cycle. (C) Diagram of the photosynthetic electron transport chain. Red and blue boxes indicate commonly up-regulated and down-regulated DEPs, respectively
